Complex: CCND2-CDK4-CDKN1B complex
Organism: Neogale vison
Source: CORUM 5.0

Subunits:
1. CCND2
2. CDK4
3. CDKN1B